Regulon: LEU3 regulon
Organism: Saccharomyces cerevisiae S288c
Source: YEASTRACT+
Targets: 618 genes: 164 with DNA binding evidence, 507 with expression evidence, 53 with both
Sign: positive means that the factor raises the gene's expression
Systematic name: YLR451W
Product: leucine-responsive transcriptional regulator LEU3

Chip-on-chip (direct evidence; Lee 2002, PMID 12399584). Strain S288c. Condition: YPD medium; mid-log phase. Genes bound (9):
YDL228C, YDR042C, RML2, CRG1, YKL118W, MRPL24, SNI445, RRP6, FSF1

Chip-on-chip (direct evidence; Harbison 2004, PMID 15343339). Strain S288c. Condition: YPD medium; mid-log phase. Genes bound (10):
YCR018C-A, MAK32, YDR042C, ERG26, YGR190C, RPA34, AIM25, POL1, RPL7B, RPS11B

Chip-on-chip (direct evidence; Harbison 2004, PMID 15343339). Strain S288c. Condition: SC medium; mid-log phase. Genes bound (26):
INH1, SED1, ALD5, LEU1, CTR2, SET5, BAT1, ILV3, YJR018W, OAC1, YKL118W, SPO75, ORC3, ILV5, ATG33, BUD22, ILV2, PDR16, LEU4, MET4, ISU2, HER1, DFR1, FSF1, YTM1,
BAP2

Chip-on-chip (direct evidence; Workman 2006, PMID 16709784). Strain S288c. Genes bound (2):
FSF1, YTM1

ChIP (direct evidence; Cardillo 2010, PMID 20581295). Strain S288c. Condition: extracellular leucine and GABA. Genes bound (1):
LEU2

EMSA (direct evidence; Friden 1987, PMID 2823102). Strain S288c. Condition: in vitro. Genes bound (1):
LEU2

ChIP (direct evidence; González 2017, PMID 28912343). Strain CLA11-700. Condition: MM medium with 2% glucose with glutamine (7 mM). Genes bound (2):
BAT1, BAT2

ChIP (direct evidence; González 2017, PMID 28912343). Strain CLA11-700. Condition: MM medium with 2% glucose with valine (150 mg/liter), isoleucine (30 mg/liter) and leucine (100 mg/liter). Genes bound (2):
BAT1, BAT2

ChIP (direct evidence; González 2017, PMID 28912343). Strain CLA11-700. Condition: Cells grown to OD600 0.5 on MM with 2% glucose with Glutamine (biosynthetic conditions). Genes bound (3):
BAT1, BAT2, ILV5

ChIP (direct evidence; González 2017, PMID 28912343). Strain CLA11-700. Condition: Cells grown to OD600 0.5 on MM with 2% glucose with VIL (valine plus isoleucine plus leucine) (catabolic conditions). Genes bound (3):
BAT1, BAT2, ILV5

ChIP (direct evidence; González 2017, PMID 28912343). Strain CLA11-700. Condition: Cells grown to OD600 0.5 on MM with 2% glucose with GABA. Genes bound (3):
BAT1, BAT2, ILV5

ChIP-exo (direct evidence; Holland 2019, PMID 30976803). Strain CEN.PK 113-5D. Condition: Cells were cultivated in chemostats in anaerobic glucose limited medium with a dilution rate of 0.1 h-1 at 30.C. Samples were collected after steady state was achieved for 48-60 h. Genes bound (19):
VMA3, ALD5, FRS2, LEU1, BAT1, OAC1, ILV5, ILV2, HAS1, TDA1, LEU4, MET4, ISU2, HER1, GDH1, BEM4, CDC60, BAP2, TEC1

ChIP-exo (direct evidence; Holland 2019, PMID 30976803). Strain CEN.PK 113-5D. Condition: Cells were cultivated in chemostats in nitrogen limited medium with a dilution rate of 0.1 h-1 at 30.C. Samples were collected after steady state was achieved for 48-60 h. Genes bound (5):
LEU1, ILV2, LEU4, MET4, GDH1

ChIP (direct evidence; Muñoz 2020, PMID 31625834). Strain SBCY01. Condition: minimal medium containing 0.17% Difco yeast nitrogen base (yeast nitrogen base without amino acids and ammonium sulfate) with 2% glucose as a carbon source and 10mM proline as a nitrogen source + 1.3mM leucine for 1h. Genes positively regulated (1):
BAP2

ChIP (direct evidence; Muñoz 2020, PMID 31625834). Strain SBCY02. Condition: Cells grown on minimal medium with 2% glucose and 10mM proline up to an OD600nm of 0.5-0.9 were harvested and transferred to fresh medium with 1.3 mM leucine for 1 hour. Genes bound (1):
BAP2

EMSA (direct evidence; Hellauer 1996, PMID 8887639). Strain S288c. Condition: in vitro. Genes bound (2):
ILV2, GDH1

ChIP-exo (direct evidence; Holland 2019, PMID 30976803). Strain CEN.PK 113-5D. Condition: Cells were cultivated in chemostats in ethanol limited medium with a dilution rate of 0.1 h-1 at 30.C. Samples were collected after steady state was achieved for 48-60 h. Genes bound (46):
INO2, RTN1, SNA2, ALD5, MET6, IES5, FRS2, MET13, LEU1, ECL1, BAT1, RHO3, ILV3, OAC1, MAE1, TPO1, ACS2, DIC1, ORM2, ILV5, DIF1, CAR2, MSN2, ILV2, HAS1,
TDA1, ZWF1, DCP2, MLS1, LEU4, MET4, LAT1, MDH2, TRM13, DDR2, ISU2, HER1, GDH1, DIP5, BEM4, CDC60, BRO1, YBL029C-A, BAP2, TEC1, PCC1

ChIP-exo (direct evidence; Holland 2019, PMID 30976803). Strain CEN.PK 113-5D. Condition: Cells were cultivated in chemostats in respiratory glucose limited medium with a dilution rate of 0.1 h-1 at 30.C. Samples were collected after steady state was achieved for 48-60 h. Genes bound (44):
HOM2, SNA2, MCM3, VMA3, ALD5, MET6, IES5, FRS2, MDJ1, SUT1, MET13, LEU1, BAT1, RHO3, MMF1, PCL7, ILV3, OAC1, TPO1, CCW12, ACS2, ILV5, DIF1, CAR2, MSN2,
ILV2, HAS1, TDA1, ZWF1, LEU4, MET4, ZEO1, DDR2, LEU9, ISU2, HER1, COT1, GDH1, BEM4, CDC60, BRO1, YBL029C-A, BAP2, TEC1

ChIP-seq (direct evidence; Börlin 2020, PMID 32589214). Strain CEN.PK 113-5D. Condition: After 70 h of growth in minimal medium with 2% glucose, at 30.C and 200 rpm, cells were treated with 100 mg/L isoleucine for 2 hours. Genes bound (72):
LEU2, INO2, YDR124W, ADR1, SNA2, RBA50, VTC1, ALD5, DOT6, MET6, IES5, FRS2, GAT1, MDJ1, HSP12, QCR6, PHO4, SUT1, SOH1, SCS3, MET13, LEU1, PMA1, YGR067C, ECL1,
SET5, BAT1, RHO3, RGI2, VHR1, TIR3, DOT5, IMA5, ILV3, ESS1, OAC1, HAP4, TPO1, ILV5, ATG33, DIF1, CAR2, SOK2, MSN2, CCS1, ARG80, MCM1, SPG4, ILV2, HAS1,
TDA1, ZWF1, LEU4, MET4, POR1, PHM7, DDR2, RPB8, ISU2, HER1, FSF1, YTM1, COT1, TYE7, GDH1, CUP9, BEM4, CDC60, YBL029C-A, YBL029W, BAP2, YDR524C-B

ChIP-seq (direct evidence; Börlin 2020, PMID 32589214). Strain CEN.PK 113-5D. Condition: After 70 h of growth in minimal medium with 2% glucose, at 30.C and 200 rpm, cells were treated with 100 mg/L leucine for 2 hours. Genes bound (49):
LEU2, ADR1, SNA2, RBA50, VTC1, ALD5, MET6, IES5, FRS2, GAT1, QCR6, PHO4, SOH1, SCS3, MET13, LEU1, PMA1, TIR3, DOT5, ILV3, ESS1, OAC1, YKR075C, TPO1, ILV5,
ATG33, DIF1, CAR2, ARG80, MCM1, SPG4, ILV2, HAS1, TDA1, ZWF1, LEU4, MET4, DDR2, RPB8, ISU2, HER1, FSF1, YTM1, GDH1, CUP9, YBL029C-A, YBL029W, BAP2, YDR524C-B

ChIP-seq (direct evidence; Börlin 2020, PMID 32589214). Strain CEN.PK 113-5D. Condition: After 70 h of growth in minimal medium with 2% glucose, at 30.C and 200 rpm, cells were treated with 100 mg/L valine for 2 hours. Genes bound (62):
LEU2, STP4, SIT4, INO2, YDR124W, SNA2, RBA50, MIT1, VTC1, ALD5, MET6, IES5, FRS2, GAT1, QCR6, PHO4, MET13, LEU1, PMA1, SET5, BAT1, RHO3, RGI2, VHR1, TIR3,
DOT5, ILV3, ESS1, OAC1, TPO1, ILV5, ATG33, DIF1, CAR2, MSN2, CCS1, ARG80, MCM1, SPG4, ILV2, HAS1, TDA1, ZWF1, LEU4, MET4, MDH2, TRM13, DDR2, RPB8, ISU2,
HER1, FSF1, YTM1, GDH1, CUP9, BEM4, CDC60, YBL029C-A, YBL029W, BAP2, YDR524C-B, SPO24

ChIP-seq (direct evidence; Börlin 2020, PMID 32589214). Strain CEN.PK 113-5D. Condition: After 70 h of growth in minimal medium with 2% glucose, at 30.C and 200 rpm, cells were treated with 20 mg/L leucine for 2 hours. Genes bound (50):
LEU2, INO2, YDR124W, SNA2, RBA50, MIT1, VTC1, ALD5, MET6, IES5, FRS2, GAT1, QCR6, PHO4, MET13, LEU1, PMA1, SET5, BAT1, ILV3, ESS1, OAC1, TPO1, ILV5, ATG33,
DIF1, CAR2, ARG80, MCM1, SPG4, ILV2, HAS1, TDA1, ZWF1, LEU4, MET4, DDR2, RPB8, ISU2, HER1, FSF1, YTM1, GDH1, CUP9, BEM4, CDC60, YBL029C-A, YBL029W, BAP2, YDR524C-B

ChIP-seq (direct evidence; Börlin 2020, PMID 32589214). Strain CEN.PK 113-5D. Condition: After 70 h of growth in minimal medium with 2% glucose, at 30.C and 200 rpm. Genes bound (106):
LEU2, STP4, SIT4, SED1, GIS1, INO2, YDR124W, UME6, ADR1, GIC2, ATO3, EFT2, SNA2, RBA50, GLY1, IES6, TIM9, MIT1, VTC1, ALD5, DOT6, MET6, IES5, FRS2, GAT1,
MDJ1, HSP12, GSY1, QCR6, PHO4, SUT1, SOH1, SCS3, MET13, MIG1, LEU1, PMA1, YGR067C, ECL1, SCW4, SET5, BAT1, RHO3, RGI2, VHR1, TIR3, DOT5, IMA5, ILV3, ESS1,
SSC1, TAH11, OAC1, HAP4, YKR075C, PTR2, TPO1, DIC1, ORM2, ILV5, ATG33, DIF1, CAR2, MSN2, CCS1, ARG80, MCM1, TVP18, SPG4, ILV2, GID8, GAT2, HAS1, TDA1, ZWF1,
PDR16, DCP2, MLS1, LEU4, MET4, LAT1, POR1, MDH2, TRM13, PHM7, DDR2, RPB8, ISU2, HER1, FSF1, YTM1, COT1, TYE7, GDH1, CUP9, BEM4, CDC60, YPR063C, ROX1, YBL029C-A,
YBL029W, EDS1, BAP2, TEC1, YDR524C-B, SPO24

ChIP-exo (direct evidence; Rossi 2021, PMID 33692541). Strain BY4741. Condition: YPD medium, 25.C. Genes bound (52):
TEF2, API2, SNA2, GLY1, IES6, ANP1, UTR5, HYP2, GCN4, YEL008W, ALD5, FRS2, GAT1, QCR6, PHO4, SCS3, LEU1, PMA1, BRP1, BAT1, RHO3, ILV3, ESS1, RSM7, YJR115W,
DGR2, OAC1, YKR041W, UTH1, ILV5, DIF1, CAR2, SPG4, ILV2, GID8, TDA1, ZWF1, NAR1, LEU4, LEU9, ISU2, FSF1, GDH1, YOR376W, DIP5, TEF1, YBL029C-A, BAP2, TAT1, TEC1,
YDR524C-B, YGR146C-A

Microarray analysis - wt vs TF mutant (indirect evidence; Boer 2005, PMID 15949974). Strain CEN.PK540-3A. Condition: Ethanol-limitation: Defined synthetic medium (NH4)2SO4, 5.0 g/l;KH2PO4,3.0 g/l; MgSO4.7H2O, 0.5 g/l; ethanol, 6.0 g/l; vitamins and trace elements. Genes positively regulated (6):
LEU2, LEU1, BAT1, ILV5, ILV2, LEU4

Luciferase - wt vs TF mutant (indirect evidence; Ihrig 2010, PMID 20008079). Strain S288c. Condition: 50mM bathophenanthroline (Fe depletion). Genes positively regulated (1):
LEU1

lacZ - wt vs TF mutant (indirect evidence; Cardillo 2010, PMID 20581295). Strain S288c. Condition: extracellular leucine and GABA. Genes negatively regulated (1):
UGA4

lacZ - wt vs TF mutant (indirect evidence; Cardillo 2010, PMID 20581295). Strain S288c. Condition: extracellular leucine and GABA. Genes positively regulated (2):
UGA3, DAL81

RT-PCR - wt vs TF mutant (indirect evidence; Cardillo 2011, PMID 21708130). Strain S288c. Condition: Minimal Media + Leu + GABA. Genes negatively regulated (3):
UGA4, UGA1, UGA2

Northern blot - wt vs TF mutant (indirect evidence; Brisco 1990, PMID 2195025). Strain S288c. Condition: SD medium. Genes positively regulated (1):
LEU2

GFP - wt vs TF mutant (indirect evidence; Chubukov 2012, PMID 22416120). Strain S288c. Condition: leucine absence. Genes positively regulated (7):
LEU2, LEU1, BAT1, ILV3, ILV5, ILV2, LEU4

RT-PCR - wt vs TF mutant (indirect evidence; Park 2014, PMID 25280745). Strain S288c. Condition: SC-His + 2% glucose. Genes positively regulated (2):
ILV5, LEU4

Northern blot - wt vs TF mutant (indirect evidence; Friden 1987, PMID 2823102). Strain S288c. Condition: basal conditions; rich medium. Genes positively regulated (2):
LEU1, LEU4

Northern blot - wt vs TF mutant (indirect evidence; González 2017, PMID 28912343). Strain CLA11-700. Condition: MM medium with 2% glucose with glutamine (7 mM). Genes negatively regulated (2):
HIS4, BAT2

Northern blot - wt vs TF mutant (indirect evidence; González 2017, PMID 28912343). Strain CLA11-700. Condition: MM medium with 2% glucose with glutamine (7 mM). Genes positively regulated (1):
BAT1

Northern blot - wt vs TF mutant (indirect evidence; González 2017, PMID 28912343). Strain CLA11-700. Condition: MM medium with 2% glucose with valine (150 mg/liter), isoleucine (30 mg/liter) and leucine (100 mg/liter). Genes positively regulated (2):
BAT1, BAT2

Northern blot - wt vs TF mutant (indirect evidence; González 2017, PMID 28912343). Strain CLA11-700. Condition: Cells grown to OD600 0.5 on MM with 2% glucose with Glutamine (biosynthetic conditions). Genes positively regulated (1):
BAT1

Northern blot - wt vs TF mutant (indirect evidence; González 2017, PMID 28912343). Strain CLA11-700. Condition: Cells grown to OD600 0.5 on MM with 2% glucose with VIL (valine plus isoleucine plus leucine) (catabolic conditions). Genes positively regulated (1):
BAT1

Northern blot - wt vs TF mutant (indirect evidence; González 2017, PMID 28912343). Strain CLA11-700. Condition: Cells grown to OD600 0.5 on MM with 2% glucose with Glutamine (biosynthetic conditions). Genes negatively regulated (1):
BAT2

lacZ - wt vs TF mutant (indirect evidence; Palavecino-Ruiz 2017, PMID 29058647). Strain 23344c. Condition: Minimal medium containing a 0.17% Difco yeast nitrogen base (YNB without amino acids and ammonium sulphate), 2% glucose and 10mM proline. Genes negatively regulated (1):
UGA4

lacZ - wt vs TF mutant (indirect evidence; Palavecino-Ruiz 2017, PMID 29058647). Strain 23344c. Condition: Minimal medium (0.17% Difco yeast nitrogen base,  2% glucose and 10mM proline) after incubation with 0.1mM GABA during 1h . Genes negatively regulated (1):
UGA4

lacZ - wt vs TF mutant (indirect evidence; Palavecino-Ruiz 2017, PMID 29058647). Strain 23344c. Condition: wt and DELTAgln3DELTAgat1DELTAleu3 cells carrying the Yep-357-UGA4-lacZ plasmid were grown on 10mM proline and incubated with 0.1mM GABA for 60 min. Genes positively regulated (1):
UGA4

lacZ - wt vs TF mutant (indirect evidence; Palavecino-Ruiz 2017, PMID 29058647). Strain 23344c. Condition: wt and DELTAgat1DELTAleu3 cells carrying the Yep-357-UGA4-lacZ plasmid were grown on 10mM proline and incubated with 0.1mM GABA for 60 min. Genes negatively regulated (1):
UGA4

lacZ - wt vs TF mutant (indirect evidence; Palavecino-Ruiz 2017, PMID 29058647). Strain 23344c. Condition: wt and DELTAdal80DELTAleu3 cells carrying the Yep-357-UGA4-lacZ plasmid were grown on 10mM proline and/or not incubated with 0.1mM GABA for 60 min. Genes negatively regulated (1):
UGA4

lacZ - wt vs TF mutant (indirect evidence; Palavecino-Ruiz 2017, PMID 29058647). Strain 23344c. Condition: wt and DELTAgzf3DELTAdal80DELTAleu3 cells carrying the Yep-357-UGA4-lacZ plasmid were grown on 10mM proline and/or not incubated with 0.1mM GABA for 60 min. Genes negatively regulated (1):
UGA4

lacZ - wt vs TF mutant (indirect evidence; Palavecino-Ruiz 2017, PMID 29058647). Strain 23344c. Condition: wt and DELTAgzf3DELTAleu3 cells carrying the Yep-357-UGA4-lacZ plasmid were grown on 10mM proline and incubated with 0.1mM GABA for 60 min. Genes positively regulated (1):
UGA4

lacZ - wt vs TF mutant (indirect evidence; Palavecino-Ruiz 2017, PMID 29058647). Strain 23344c. Condition: wt and DELTAleu3 cells carrying the Yep-357-UGA4-lacZ plasmid were grown on 10mM proline and/or not incubated with 0.1mM GABA for 60 min. Genes negatively regulated (1):
UGA4

lacZ - wt vs TF mutant (indirect evidence; Friden 1988, PMID 3043190). Strain S288c. Condition: SD medium. Genes positively regulated (4):
LEU2, LEU1, ILV2, LEU4

lacZ - wt vs TF mutant (indirect evidence; Muñoz 2020, PMID 31625834). Strain SBCY01. Condition: minimal medium containing 0.17% Difco yeast nitrogen base (yeast nitrogen base without amino acids and ammonium sulfate) with 2% glucose as a carbon source and 10mM ammonium sulfate as a nitrogen source. Genes positively regulated (1):
BAP2

lacZ - wt vs TF mutant (indirect evidence; Muñoz 2020, PMID 31625834). Strain SBCY01. Condition: minimal medium containing 0.17% Difco yeast nitrogen base (yeast nitrogen base without amino acids and ammonium sulfate) with 2% glucose as a carbon source and 10mM ammonium sulfate as a nitrogen source + 1.3mM leucine for 1h. Genes positively regulated (1):
BAP2

lacZ - wt vs TF mutant (indirect evidence; Muñoz 2020, PMID 31625834). Strain SBCY01. Condition: Cells grown on minimal medium with 2% glucose and 10mM ammonium sulfate up to an OD600nm of 0.5-0.9 were harvested and transferred to fresh medium with 1.3 mM leucine for 1 hour. Genes positively regulated (1):
BAP2

lacZ - wt vs TF mutant (indirect evidence; Muñoz 2020, PMID 31625834). Strain SBCY01. Condition: Cells grown on minimal medium with 2% glucose and 10mM ammonium sulfate up to an OD600nm of 0.5-0.9 were harvested and transferred to fresh medium with the same composition for 1 hour. Genes positively regulated (1):
BAP2

lacZ - wt vs TF mutant (indirect evidence; Muñoz 2020, PMID 31625834). Strain SBCY01. Condition: Cells grown on minimal medium with 2% glucose and 10mM proline up to an OD600nm of 0.5-0.9 were harvested and transferred to fresh medium with 1.3 mM leucine for 1 hour. Genes positively regulated (1):
BAP2

lacZ - wt vs TF mutant (indirect evidence; Muñoz 2020, PMID 31625834). Strain SBCY01. Condition: Cells grown on minimal medium with 2% glucose and 10mM proline up to an OD600nm of 0.5-0.9 were harvested and transferred to fresh medium with the same composition  for 1 hour. Genes positively regulated (1):
BAP2

LacZ - WT vs. TF double mutant (indirect evidence; Muñoz 2020, PMID 31625834). Strain SBCY20. Condition: Cells grown on minimal medium with 2% glucose and 10mM ammonium sulfate up to an OD600nm of 0.5-0.9 were harvested and transferred to fresh medium with 1.3 mM leucine for 1 hour. Genes positively regulated (1):
BAP2

LacZ - WT vs. TF double mutant (indirect evidence; Muñoz 2020, PMID 31625834). Strain SBCY20. Condition: Cells grown on minimal medium with 2% glucose and 10mM ammonium sulfate up to an OD600nm of 0.5-0.9 were harvested and transferred to fresh medium with the same composition for 1 hour. Genes positively regulated (1):
BAP2

LacZ - WT vs. TF double mutant (indirect evidence; Muñoz 2020, PMID 31625834). Strain SBCY20. Condition: Cells grown on minimal medium with 2% glucose and 10mM proline up to an OD600nm of 0.5-0.9 were harvested and transferred to fresh medium with 1.3 mM leucine for 1 hour. Genes positively regulated (1):
BAP2

Enzyme activity - wt vs TF mutant (indirect evidence; Brisco 1987, PMID 3549446). Strain S288c. Condition: leucine absence. Genes positively regulated (2):
LEU2, LEU1

Northern blot - wt vs TF mutant (indirect evidence; Hu 1995, PMID 7799961). Strain S288c. Condition: growth in minimal media with asparagine as nitrogen source. Genes positively regulated (1):
GDH1

lacZ - wt vs TF mutant (indirect evidence; Hellauer 1996, PMID 8887639). Strain S288c. Condition: SC medium; mid-log phase cells. Genes positively regulated (1):
LEU2

lacZ - wt vs TF mutant (indirect evidence; Noël 1998, PMID 9651335). Strain S288c. Condition: Strains were grown overnight in YPD. Cells were then diluted in SD supplemented with histidine, leucine, lysine, tryptophan, and adenine at 0.004% (w/v) and glucose (2%). Activity of Uga3p was induced by adding GABA to the medium (0.1% final concentration). Genes positively regulated (1):
LEU2

Northern blot - wt vs TF mutant (indirect evidence; De Boer 1998, PMID 9822825). Strain S288c. Condition: Minimal medium; mid-log phase. Genes positively regulated (1):
BAP3

Microarray analysis - wt vs TF mutant (indirect evidence; Onda 2004, PMID 15145054). Strain S288c. Condition: YPGal + Adenine. Genes positively regulated (39):
YSA1, STE50, LEU2, HOM2, MET6, HSP12, AIP5, LEU1, MTL1, YGR067C, CTT1, PAN5, BAT1, SIM1, YIL025C, NRE1, ILV3, YJR079W, AVT3, OAC1, GAP1, YKR040C, SRP40, MET17, DIC1,
ILV5, MOT3, HOR7, BXI1, YNL143C, RCM1, HPF1, DDR2, NRT1, ISU2, RFM1, VMA4, FIT2, BDH2

Microarray analysis - wt vs TF mutant (indirect evidence; Boer 2005, PMID 15949974). Strain CEN.PK540-3A. Condition: Ammonium-limitation: Defined synthetic medium (NH4)2SO4, 1.0 g/l;K2SO4, 5.3 g/l;KH2PO4, 3.0 g/l; MgSO4.7H2O, 0.5 g/l; vitamins and trace elements. Genes positively regulated (45):
IRA1, SSK22, LRG1, GPR1, NTH1, SOK1, AFR1, GIS1, MTH1, GLC3, PCL6, BOI2, BEM2, GPG1, ROM1, WSC4, SLN1, RPI1, SDP1, PCL7, BCK1, CYR1, TOR1, STE3, PRR1,
GLG1, SPA2, SSK1, GSY2, ROM2, TSL1, TAP42, PGM2, BNI1, RHO5, MDG1, SSK2, WSC3, PKH2, IRA2, GAC1, PLC1, ATH1, GPH1, GDB1

Microarray analysis - wt vs TF mutant (indirect evidence; Boer 2005, PMID 15949974). Strain CEN.PK540-3A. Condition: Ammonium-limitation: Defined synthetic medium (NH4)2SO4, 1.0 g/l;K2SO4, 5.3 g/l;KH2PO4, 3.0 g/l; MgSO4.7H2O, 0.5 g/l; vitamins and trace elements. Genes negatively regulated (86):
MET8, HIS7, ARO4, RIB5, ILV6, THR4, RPL41A, RPL13A, IDP1, ARO3, KRS1, ARO1, HOM2, PRO1, YDR341C, TRP4, ARO10, ADE8, RIB3, RPL12A, GLY1, HOM3, HIS1, ARG56, TRP2,
RPS26B, SDT1, ARO8, STR3, LYS5, MET13, RPL7A, TRP5, ASN2, THI4, DIE2, FOL2, ARG4, THR1, ARO9, IMD2, MET18, HIS5, SER33, GPP1, DAL1, DAL2, DAL7, DAL3, LYS1,
YUR1, ILV3, BNA1, CPA2, STR2, BAT2, TRP3, SPE1, APE2, TEF4, MET1, MHT1, RPS1B, ARG7, ILV2, RPL36A, RPL18B, LEU4, RPS7B, GCD10, ARG8, MET22, ORT1, SER1, HIS3,
PRO2, SAM4, YAH1, CAR1, ASN1, MET16, GDH3, IMD1, BNA4, ARG2, LYS20

Microarray analysis - wt vs TF overexpression (indirect evidence; Tang 2006, PMID 16923194). Strain BY4741. Condition: The cells were cultured in uracil dropout medium (YNB-AA (Sigma) 6.7 g/L, 0.77 g/L, Ura DO Supp., and 2% glucose supplemented with G418 at 200 mg/L) with shaking at 30.C. The cells were harvested in log-phase growth (A600 ~ 0.7). Genes positively regulated (250):
YSA1, ICS2, EXO5, SMP1, THI2, VBA2, PEX34, LEU2, NFS1, DCC1, PET18, RIM1, PER1, TVS1, MRPL11, RPL41A, YDL144C, RPP1A, THI3, IDP1, RAD59, GRX6, GCV1, SSS1, YCF1,
ENT5, RPA14, HOM2, HMO1, NGG1, SAS4, HST4, UME6, AHA1, CRF1, MET32, DIN7, DON1, HNT2, GIC2, RPP2B, SAC7, RMD6, FRD1, MCM3, PMP2, NPP2, GCN4, WBP1, FMP52,
AFG3, HVG1, MXR1, THO1, ARG56, VTC1, ALD5, MET6, IES5, AIM11, SLX8, SCS2, PEA2, BEM2, RAD24, ECM32, PAU5, SMX2, GNA1, IES1, SMC1, YFH7, HIS2, MET10, NIF3,
STR3, RAD54, ARI1, MPS2, HSF1, RPB9, TYW3, DST1, LEU1, VMA7, PDC6, PRP31, VOA1, ECL1, ADE3, PFK1, BRF1, SCW4, BGL2, BIO2, NPR3, DUR3, SHU1, OSH7, VMA16,
RRM3, PAN5, OYE2, LNP1, MDM31, SET5, BAT1, VHS2, YIA6, MET28, YAP5, DAL7, DAL3, CBP1, URA2, MET3, ILV3, BIR1, RSF2, MET5, URA1, PTK1, PEX1, ELF1, OAC1,
YJU2, MET14, MET1, DRE2, SIS2, YKR075C, PTR2, TPO1, MLH2, SHM2, SUL2, PDC5, HMX1, BNA5, MET17, CDA1, REC102, GAS2, DIC1, ILV5, FBP1, TUB1, SUR7, GIS4, MIX17,
AIM34, MAC1, MSS1, MSN2, FET3, SEN15, SAM37, UBX4, YMR099C, ILV2, EUC1, GAT2, LDO45, HOT1, ADD37, GCV2, ORA1, CUS1, ADH2, ADH6, CSL4, SPS18, YNL190W, APC1, FMP41,
MEP2, EAF7, FPR1, YNL134C, FYV6, LEU4, MET4, PHO23, LAT1, MTQ1, YNL040W, DOM34, SWM2, AGA1, BIO3, HPF1, RRP40, AVO1, THI20, PSH1, SPE2, SMC5, SIL1, HTZ1, TOP1,
PHO80, YOR062C, NRT1, SGO1, RTS2, AFI1, ORT1, SFL1, ISN1, YOR186W, MRM1, ODC2, ISU2, CDC31, PAC1, FSH3, MUM3, COT1, GDS1, FIT2, SAM3, THI21, SAR1, MGR2, CWC27,
PDR12, CAM1, PMA2, SKS1, RMI1, CIT3, PDH1, ICL2, ROX1, YPR071W, OPY2, AXL1, MET16, AQY1, ARR2, ARR3, STU1, PET9, SCT1, UBC4, PRY1, ZAP1, SDH9, MHP1, LYS21

Microarray analysis - WT vs TF Deletion (indirect evidence; Reimand 2010, PMID 20385592). Strain BY4741; S288C; R1158. Condition: Standard YPD conditions Dataset ewxtracted from The Longhorn Array Database (LAD). Transcription factor gene deletion. Genes positively regulated (94):
VPS15, OPY1, APM3, ARE1, YCR050C, AAD3, ARP2, YDR061W, KIN1, UME6, GIC2, ALD5, MET6, YER138W-A, YER152C, GAT1, HUR1, TAF6, AFT1, LEU1, YGR117C, ECL1, BUD32, PAU12, PAN5,
YCK1, YHR145C, BAT1, UBP7, EFM4, PCL7, IRC9, MRX12, ILV3, TAH11, OAC1, YKL030W, MAE1, ARP6, ICT1, YLR177W, TOS4, CDA1, SFH1, NMA1, YLR345W, DIC1, YLR349W, ILV5, CNA1,
LEU3, MSN2, AIP1, ILV2, HFD1, SIP5, DDR48, YMR173W-A, DML1, DSK2, TDA1, ZWF1, DMA2, LEU4, POL1, NDJ1, HIR2, WHI2, UFE1, LPX1, PNS1, NPT1, YOR225W, ISU2, MKK1,
FSF1, COT1, FRT1, MSC6, GDH1, CDC60, BRO1, GCR1, SWI1, AGC1, ATH1, GDH3, YBL107W-A, PIN4, BAP2, TEC1, YBR219C, YDR365W-B, YOR343W-B

Microarray analysis - WT vs TF Deletion (indirect evidence; Reimand 2010, PMID 20385592). Strain BY4741; S288C; R1158. Condition: Standard YPD conditions Dataset ewxtracted from The Longhorn Array Database (LAD). Transcription factor gene deletion. Genes negatively regulated (41):
FYV5, RPS14A, MNN10, PHM6, SMC1, ZRT1, CDC55, AGA2, YGR164W, QCR9, DUR3, QCR10, ARG4, SPL2, QDR2, REE1, YJL182C, ALB1, CYC1, PXP2, TMA19, CAF4, RIX7, YEH1, RPS0B,
RAX2, CCW12, YLR297W, COX8, MSS1, RCH1, ARG80, COX7, YNL324W, RPL16B, YOL118C, IZH4, ATP19, ARG1, RPP2A, ATG41
